Possible Homo sapiens genes, matched automatically to the figure's text: CTSZ, SRC, TAM

Caption: Model depicting CtsZ regulation of the protumorigenic functions of TAMs and cancer cells. Cancer cell-derived CtsZ regulates intracellular proliferation through the RGD motif located in the prodomain via activation of the FAK/Src signaling pathway. This process can occur through enhancing growth factor/adhesion-dependent integrin complex signaling either by intracellular regulation of the C-terminal tail of β-chain integrins by CtsZ (1) or at the cell surface through direct and/or indirect interaction with integrin complexes (2). (3) CtsZ is secreted by cancer cells mainly as an active enzyme and is detected in its active form at the cancer cell surface. While we found that active CtsZ is not necessary for the invasive properties of CtsZ, it could potentially enhance motility. (4,5) Although less substantially produced than the active form, tumor cell-derived pro-CtsZ can also enhance invasion by inducing the outside-in signaling of integrins, leading to focal adhesion complexes and actin cytoskeleton remodeling, depending on integrin complexes involving the β1 or β3 chains. In a complementary manner, intracellular functions of CtsZ on integrin complexes could also promote cell motility by regulating the inside-out integrin pathway. (6) Critically, TAM-derived CtsZ is secreted as both a proform and an active form of the enzyme and binds to the cancer cell surface to promote integrin β1- and β3-dependent cancer cell invasion. (7) CtsZ derived from TAMs leads to enhanced levels of active CtsZ at the cancer cell surface, although it is not substantially internalized and does not promote proliferation. (8) In addition to CtsZ-mediated regulation of cancer cell invasion, CtsB, CtsL and CtsS cleave intercellular adhesion molecules as E-cadherin and JAMs, thereby enhancing migration (; ). (9) Degradation of ECM components by these cathepsins leads to enhanced cancer cell invasion and tumor malignancy. (10) TAMs express and secrete high levels of CtsB, CtsS and CtsZ, all of which contribute to promoting tumor progression (); however, only CtsZ regulates the migratory and invasive properties of TAMs in vivo, as we show here.
Paper: Distinct functions of macrophage-derived and cancer cell-derived cathepsin Z combine to promote tumor malignancy via interactions with the extracellular matrix. Leila Akkari, et al. Genes Dev. 2014 Oct 1;28(19):2134-2150. PMC4180975, F8
Pathway figure: Model depicting CtsZ regulation of the protumorigenic functions of TAMs and cancer cells
